Pathway figure: Metabolic heterogeneity signature of primary treatment-naïve prostate cancer
Paper: Metabolic heterogeneity signature of primary treatment-naïve prostate cancer. Dong Lin, et al. Oncotarget. 2017 Apr 18;8(16):25928-25941. PMC5432227, F6
Candidate Homo sapiens genes, from OCR of the figure and alias matching: PYCR2, PYCR1, PRODH, OAT, ALDH4A1, ALDH18A1, GLS, GLUL, LDHA

Caption: The one-carbon metabolism pathway score was significantly increased (red) and the proline degradation pathway score was decreased (blue) compared to benign and both were associated with decreased biochemical-free survival in the MSKCC subset. It has been reported that the one-carbon metabolism and proline metabolism pathways interconnect with glycolysis and pentose phosphate pathway to provide ATP, and NADH and NADPH (mediators of electron transfer for energy, reductive biosynthesis and redox defense) [, , ]. (Pink indicates upregulated pathways in MSKCC subset; grey indicates other heterogeneous pathways). ALDH18A1, Pyrroline-5-carboxylase synthase; ALDH4A1, Pyrroline-5-carboxylase dehydrogenase; GLS, Glutaminase; GLUL, Glutamine synthase; P5C, Pyrroline-5-carboxylase; LDHA, Lactate Dehydrogenase A; OAT, Ornithine aminotransferase; PHGH, Phosphoglycerate Dehydrogenase; PRODH, Proline Dehydrogenase; PYCR1,2,L, Pyrroline-5-carboxylate reductase 1,2,L.
